Target: DNER
Organism: Homo sapiens
Identifier: Q8NFT8
Protein name: Delta and Notch-like epidermal growth factor-related receptor

Regulation collected from pathway and interaction resources:
1. AR (Androgen receptor) regulates transcription of DNER [HTRIdb; PMID 20610535]
2. GLI1 (Transcription activator GLI1) induces transcription of DNER [TFactS; PMID 19095649]

Intercellular roles and location: cell surface, intracellular, plasma membrane, plasma membrane transmembrane, receptor, transmembrane, transmembrane predicted
NetPath pathways: Thymic stromal lymphopoietin (TSLP)
SignaLink pathways: Notch